Left side:
- 4alpha-methyl-5alpha-cholest-8-en-3-one [4α-methyl-5α-cholest-8-en-3-one]: CHEBI:87050; formula C28H46O, charge 0; SMILES CC(C)CCC[C@@H](C)[C@H]1CC[C@H]2C3=C(CC[C@]12C)[C@@]1(C)CCC(=O)[C@@H](C)[C@@H]1CC3
- NADPH [NADPH(4−)]: CHEBI:57783; formula C21H26N7O17P3, charge -4; SMILES NC(=O)C1=CN([C@@H]2O[C@H](COP(=O)([O-])OP(=O)([O-])OC[C@H]3O[C@@H](n4cnc5c(N)ncnc54)[C@H](OP(=O)([O-])[O-])[C@@H]3O)[C@@H](O)[C@H]2O)C=CC1
- H(+) [hydron]: CHEBI:15378; formula H, charge 1; SMILES [H+]
Right side:
- 4alpha-methyl-5alpha-cholest-8-en-3beta-ol [4α-methyl-5α-cholest-8-en-3β-ol]: CHEBI:87051; formula C28H48O, charge 0; SMILES CC(C)CCC[C@@H](C)[C@H]1CC[C@H]2C3=C(CC[C@]12C)[C@@]1(C)CC[C@H](O)[C@@H](C)[C@@H]1CC3
- NADP(+) [NADP(3−)]: CHEBI:58349; formula C21H25N7O17P3, charge -3; SMILES NC(=O)c1ccc[n+]([C@@H]2O[C@H](COP(=O)([O-])OP(=O)([O-])OC[C@H]3O[C@@H](n4cnc5c(N)ncnc54)[C@H](OP(=O)([O-])[O-])[C@@H]3O)[C@@H](O)[C@H]2O)c1
Reaction SMILES (left to right): [H][C@@]12CC[C@]([H])([C@H](C)CCCC(C)C)[C@@]1(C)CC/C1=C\2CC[C@@]2([H])[C@H](C)C(=O)CC[C@]12C.NC(=O)C1=CN([C@@H]2O[C@H](COP(=O)([O-])OP(=O)([O-])OC[C@H]3O[C@@H](N4C=NC5=C4N=CN=C5N)[C@H](OP(=O)([O-])[O-])[C@@H]3O)[C@@H](O)[C@H]2O)C=CC1.[H+]>>[H][C@@]12CC[C@]([H])([C@H](C)CCCC(C)C)[C@@]1(C)CC/C1=C\2CC[C@@]2([H])[C@H](C)[C@@H](O)CC[C@]12C.NC(=O)C1=CC=C[N+]([C@@H]2O[C@H](COP(=O)([O-])OP(=O)([O-])OC[C@H]3O[C@@H](N4C=NC5=C4N=CN=C5N)[C@H](OP(=O)([O-])[O-])[C@@H]3O)[C@@H](O)[C@H]2O)=C1
Status: approved, chemically balanced.

Enzymes curated in Swiss-Prot (3 proteins, 3 organisms):
- Homo sapiens (Human): HSD17B7, 3-keto-steroid reductase/17-beta-hydroxysteroid dehydrogenase 7 (P56937; physiological direction left-to-right; curator inference; PMID:20659585)
- Mus musculus (Mouse): Hsd17b7, 3-keto-steroid reductase/17-beta-hydroxysteroid dehydrogenase 7 (O88736; physiological direction left-to-right; curator inference; PMID:20659585)
- Rattus norvegicus (Rat): Hsd17b7, 3-keto-steroid reductase/17-beta-hydroxysteroid dehydrogenase 7 (Q62904; physiological direction left-to-right; by similarity)

These participants make up RHEA:46832: 4alpha-methyl-5alpha-cholest-8-en-3-one + NADPH + H(+) = 4alpha-methyl-5alpha-cholest-8-en-3beta-ol + NADP(+)
Gene Ontology function: GO:0000253 3-beta-hydroxysteroid 3-dehydrogenase (NADP+) activity
Cross-references: Reactome R-HSA-9945784.1; MetaCyc RXN66-19
Specific form of: a 3beta-hydroxysteroid + NADP(+) = a 3-oxosteroid + NADPH + H(+) (RHEA:34787)
